Curated chemical-gene interactions, Comparative Toxicogenomics Database
Organism: Homo sapiens

The compound results in increased secretion of protein:
- IFNG, IL2, IL22, IL4, IL6, TNF (PMID 32679256)

The compound results in increased expression of protein:
- ICAM1, VCAM1 (PMID 32679256)

The compound results in increased expression of mRNA:
- NOTCH1 (PMID 32679256)

The compound affects the localization of protein:
- RELA (PMID 32679256)

Interactions in context:
- monophosphoryl lipid A promotes the reaction [the compound results in increased secretion of IFNG protein] (PMID 32679256)
- monophosphoryl lipid A inhibits the reaction [the compound results in increased secretion of IL2 protein] (PMID 32679256)
- monophosphoryl lipid A inhibits the reaction [the compound results in increased secretion of IL4 protein] (PMID 32679256)
- L 685458 inhibits the reaction [monophosphoryl lipid A promotes the reaction [the compound results in increased expression of NOTCH1 mRNA]] (PMID 32679256)
- L 685458 inhibits the reaction [the compound promotes the reaction [monophosphoryl lipid A results in increased expression of NOTCH1 mRNA]] (PMID 32679256)
- monophosphoryl lipid A promotes the reaction [the compound results in increased expression of NOTCH1 mRNA] (PMID 32679256)
- the compound promotes the reaction [monophosphoryl lipid A results in increased expression of NOTCH1 mRNA] (PMID 32679256)
- monophosphoryl lipid A inhibits the reaction [the compound results in increased secretion of TNF protein] (PMID 32679256)

Effects on cell and tissue processes:
- monophosphoryl lipid A promotes the reaction [the compound results in decreased cellular metabolic process], in Leukocytes (PMID 32679256)
- the compound results in decreased cellular metabolic process, in Human Umbilical Vein Endothelial Cells (PMID 32679256)
- the compound results in decreased cellular metabolic process, in Leukocytes (PMID 32679256)
- monophosphoryl lipid A promotes the reaction [the compound results in increased leukocyte adhesion to vascular endothelial cell], in Human Umbilical Vein Endothelial Cells (PMID 32679256)
- the compound results in increased leukocyte adhesion to vascular endothelial cell, in Human Umbilical Vein Endothelial Cells (PMID 32679256)

Compound: saponin QA-21V1 (MeSH C078785)
